# Cd22 (CD22 antigen)

Organism: Mus musculus
Source: PhosphoSitePlus regulatory sites

Modified sites with a known effect (5):
- Y783 phosphorylation: AMDDTVSyAILRFPE | function: molecular association, regulation; activity, inhibited; phosphorylation | protein binding: SHP-1 (induced) | note: negatively regulate calcium signal | PMID 18024433; 27276708
- Y817 phosphorylation: NNSDSVTySVIQKRP | function: molecular association, regulation; phosphorylation | protein binding: SHP-1 (induced) | PMID 18024433
- Y828 phosphorylation: QKRPMGDyENVNPSC | function: molecular association, regulation; activity, inhibited | protein binding: GRB2 (induced); PMCA1 (induced) | note: negatively regulate calcium signal | PMID 11551923; 27276708
- Y843 phosphorylation: PEDESIHySELVQFG | function: molecular association, regulation; activity, inhibited; phosphorylation | protein binding: SHP-1 (induced) | note: negatively regulate calcium signal | PMID 11551923; 18024433; 27276708
- Y863 phosphorylation: QAKEDVDyVTLKH__ | function: molecular association, regulation; activity, inhibited; phosphorylation | protein binding: Syk (induced); PLCG1 (induced); SHP-1 (induced); PIK3R1 (induced) | note: negatively regulate calcium signal | PMID 10373493; 11551923; 18024433; 27276708

Protein type: Cell surface; Membrane protein, integral
UniProt: P35329
